Efferocytosis in immune cells
Efferocytosis: The Janus‐Faced Gatekeeper of Aging and Tumor Fate. Zaoqu Liu, et al. Aging Cell. 2025 Feb;24(2). PMC11822654, F2

Efferocytosis in immune cells. Efferocytosis is involved in the body's anti‐infective immunity and suppression of inflammation development. It is closely related to immune cells such as macrophages, neutrophils, and Treg. (a) Macrophages are the primary cells that exercise efferocytosis. They ingest and degrade dying cells, limiting cell necrosis. Meanwhile, efferocytosis also has an effect on macrophages. First, efferocytosis induces macrophage proliferation, a process realized by two independent pathways. In the first pathway, DNase2a in the phagolysosomes formed by macrophages after ingestion of dying cells hydrolyzes DNA from dying cells to produce nucleotides. The nucleotides activate the DNA–PKcs–mTORC2 pathway, which increases the pro‐proliferative transcription factor Myc. Myc upregulates Bhlhe40 and downregulates c‐Maf, thereby promoting proliferation of non‐inflammatory macrophages. This pathway also requires additional stimulation by MerTK‐ERK1/2. The second pathway is efferocytosis‐induced production of lactate that promotes Myc protein stabilization via GPR132. In addition, macrophages can utilize methionine produced by degraded dying cells to promote tissue inflammation reduction. Activation of CD36 by dying cells induces ERK phosphorylation, which activates the Ptgs2–PGE2–TGF‐β pathway. However, the ERK–Dusp4 negative feedback pathway reduces ERK phosphorylation. Fortunately, methionine produced during efferocytosis is converted to SAM, which is used by DNMT3A to methylate Dusp4. As a result, Dusp4 is inhibited and the Ptgs2–PGE2–TGF‐β pathway is enhanced. (b) Treg is involved in the modulation of efferocytosis. IL‐13 secreted by Treg stimulates macrophages to secrete IL‐10, which induces an increase in the expression of Vav1 in macrophages. Vav1 activates Rac1, which in turn leads to actin rearrangement within the macrophage cell membrane and enhances efferocytosis. In addition, TGF‐β and IL‐10 secreted by macrophages can increase Treg population. (c) When tissue is infected or injured, neutrophils are recruited from the vasculature to the site of inflammation. Large numbers of neutrophils accumulate at the site of inflammation, and some of these neutrophils undergo apoptosis. Macrophages remove apoptotic neutrophils through efferocytosis and secrete anti‐inflammatory cytokines to limit the development of tissue inflammation. In addition, when pathogens invade, neutrophils release NETs to capture the pathogens. NETs can eventually be phagocytosed and cleared by macrophages. Alternatively, neutrophils can also exert efferocytosis. Pathogen infection induces macrophages to undergo pyroptosis. Pyroptotic macrophages form PIT to capture bacteria. Complement mediates neutrophil recruitment to the PIT site. Subsequently, neutrophils clear the PIT through efferocytosis

Automatic matches of the figure's words to Homo sapiens gene names (unchecked): GPR132, MYC, MERTK, RAC1, VAV1, CD36, DUSP4, DNMT3A, PTGS2, MT-CO2
